Organism: Homo sapiens

Regulation collected from pathway and interaction resources:
- CALR (Calreticulin) acts on [this gene product] [Adhesome, CellTalkDB, EMBRACE, Fantom5, HPRD, ICELLNET, LMPID, Ramilowski2015, Wang, connectomeDB2020, iTALK; PMID 11327697, 8006073, 1911778, 113]
- LGALS8 (Galectin-8) acts on [this gene product] [CellTalkDB, HINT, HPRD, InnateDB, LRdb; PMID 10852818, 33961781, 16368432, 18849583]
- LAMA5 (Laminin subunit alpha-5) activates [this gene product] [CellTalkDB, EMBRACE, Fantom5, HPMR, Reactome, STRING, Wang, iTALK; PMID 32196115, 10842354, 15677332]
- LAMB1 (Laminin subunit beta-1) activates [this gene product] [CellTalkDB, EMBRACE, Fantom5, HPMR, Reactome, STRING, Wang, iTALK; PMID 32196115, 10842354, 15677332]
- TIMP2 (Metalloproteinase inhibitor 2) acts on [this gene product] [CellTalkDB, Cellinker, Fantom5, HPRD, Ramilowski2015, connectomeDB2020, iTALK; PMID 12887919, 16326706, 16]
- DUSP18 (Dual specificity protein phosphatase 18) activates [this gene product] [Fantom5, HPMR, Wang, iTALK; PMID 10842354, 15677332]
- ADAM9 (Disintegrin and metalloproteinase domain-containing protein 9) acts on [this gene product] [CellTalkDB, Fantom5, HPRD, Ramilowski2015, connectomeDB2020, iTALK; PMID 15361064]
- COL18A1 (Collagen alpha-1(XVIII) chain) acts on [this gene product] [CellTalkDB, Reactome; PMID 32196115]
- COL4A3 (Collagen alpha-3(IV) chain) acts on [this gene product] [CellTalkDB, Reactome; PMID 32196115]
- CSK (Tyrosine-protein kinase CSK) activates [this gene product] [Adhesome; PMID 10592173]
- DAPK1 (Death-associated protein kinase 1) inhibits [this gene product] [SPIKE; PMID 12370243]
- FN1 (Fibronectin) activates [this gene product] [CellTalkDB, EMBRACE, Fantom5, HPRD, Ramilowski2015, Wang, iTALK; PMID 9733622]
- LAMA1 (Laminin subunit alpha-1) activates [this gene product] [CellTalkDB, EMBRACE, Fantom5, STRING, Wang, iTALK; PMID 32196115]
- LAMA2 (Laminin subunit alpha-2) activates [this gene product] [CellTalkDB, EMBRACE, Fantom5, STRING, Wang, iTALK; PMID 32196115]
- LAMA3 (Laminin subunit alpha-3) activates [this gene product] [CellTalkDB, Reactome, Wang; PMID 32196115]
- LAMA4 (Laminin subunit alpha-4) activates [this gene product] [CellTalkDB, EMBRACE, Fantom5, STRING, Wang, iTALK; PMID 32196115]
- LAMB2 (Laminin subunit beta-2) activates [this gene product] [CellTalkDB, Reactome, Wang; PMID 32196115]
- LAMB3 (Laminin subunit beta-3) activates [this gene product] [CellTalkDB, EMBRACE, Fantom5, Reactome, STRING, Wang, iTALK; PMID 32196115]
- LAMC1 (Laminin subunit gamma-1) activates [this gene product] [CellTalkDB, Fantom5, Reactome, STRING, Wang, iTALK; PMID 32196115]
- LAMC2 (Laminin subunit gamma-2) activates [this gene product] [CellTalkDB, Fantom5, HPMR, Ramilowski2015, Reactome, STRING, Wang, connectomeDB2020, iTALK; PMID 10842354]
- LAMC3 (Laminin subunit gamma-3) activates [this gene product] [CellTalkDB, EMBRACE, Fantom5, STRING, Wang, iTALK; PMID 32196115]
- MET (Hepatocyte growth factor receptor) acts on [this gene product] [Cellinker; PMID 28536399]
- NID1 (Nidogen-1) acts on [this gene product] [CellTalkDB, EMBRACE, Fantom5, STRING, iTALK; PMID 32196115]
- PLAU (Urokinase-type plasminogen activator) acts on [this gene product] [CellTalkDB, EMBRACE, Fantom5, STRING, iTALK; PMID 32196115]
- RELN (Reelin) activates [this gene product] [CellTalkDB, EMBRACE, Fantom5, HPMR, Ramilowski2015, Wang, connectomeDB2020, iTALK; PMID 10939329]
- THBS1 (Thrombospondin-1) activates [this gene product] [CellTalkDB, Fantom5, Ramilowski2015, Reactome, STRING, Wang, connectomeDB2020, iTALK; PMID 10196234]
- VTN (Vitronectin) activates [this gene product] [CellTalkDB, EMBRACE, Fantom5, STRING, Wang, iTALK; PMID 32196115]
- Signalling regulators without a cited paper, each inhibits [this gene product]: CBL [Wang]
- Signalling regulators without a cited paper, each activates [this gene product]: CHAD, COL11A1, COL11A2, COL1A1, COL1A2, COL2A1, COL3A1, COL4A1, COL4A2, COL4A4, COL4A6, COL5A1, COL5A2, COL5A3, COL6A1, COL6A2, COL6A3, COL6A6, COMP, IBSP, IL12B, IL12RB1, IL23A, IL23R, JAK2, LAMB4, LRP8, SPP1, THBS2, THBS3, THBS4, TNC, TNN, TNR, TNXB, TP63, TYK2, VLDLR, VWF [Wang]
- AR (Androgen receptor) regulates transcription of [this gene product] [HTRIdb; PMID 20610535]
- ETS1 (Protein C-ets-1) induces transcription of [this gene product] [ExTRI, NTNU.Curated; PMID 23094960]
- FOXP3 (Forkhead box protein P3) regulates transcription of [this gene product] [HTRIdb; PMID 20554955]
- MYC (Myc proto-oncogene protein) induces transcription of [this gene product] [NTNU.Curated; PMID 16878156]
- SNAI2 (Zinc finger protein SNAI2) represses transcription of [this gene product] [GOA, ReMap, DoRothEA confidence D; PMID 16707493]
- YY1 (Transcriptional repressor protein YY1) induces transcription of [this gene product] [NTNU.Curated; PMID 16878156]
- hsa-miR-144* targets the mRNA of [this gene product] [miRTarBase; PMID 34938358]
- hsa-miR-200c targets the mRNA of [this gene product] [miRTarBase; PMID 36995683]
- Binding partners, no direction known: BIN1 [HPRD, LMPID; PMID 10094488]; CD9 [BioGRID, HINT, HPRD, MPPI; PMID 10065872, 10694273, 9812906, 9813091]; FHL2 [Adhesome, DIP, HPRD, InnateDB, Lit-BM-17, SPIKE, Wang; PMID 10906324, 16713569]; ITGB1 [Adhesome, BioGRID, HINT, HPRD, InnateDB, SPIKE, Wang; PMID 15181153, 15254262, 16878156, 25808491, 3546305, 14681455]; ITGB4 [Adhesome, Wang; PMID 16878156, 25808491]; ITGB5 [Adhesome, Wang; PMID 16878156]; RABIF [HPRD, LMPID; PMID 10094488]

Intercellular roles and location: adhesion, cell adhesion, cell surface, extracellular, intracellular, matrix adhesion, plasma membrane, plasma membrane transmembrane, receptor, transmembrane, transmembrane predicted
NetPath pathways: Epidermal growth factor receptor (EGFR)

Target: ITGA3
Identifier: P26006
Protein name: Integrin alpha-3